# 2-Heptyl-3-hydroxy-quinolone
KEGG compound C11848
Also called: 2-Heptyl-3-hydroxy-4(1H)-quinolone; 2-Heptyl-3-hydroxy-4-quinolone

Properties
  Formula: C16H21NO2
  Exact mass: 259.1572
  Mol weight: 259.34

Reactions
  2-Heptyl-4(1H)-quinolone + NADH + H+ + Oxygen <=> 2-Heptyl-3-hydroxy-quinolone + NAD+ + H2O (R10467, EC 1.14.13.182)

Pathways
  Phenazine biosynthesis (map00405)
  Metabolic pathways (map01100)
  Biosynthesis of secondary metabolites (map01110)
  Quorum sensing (map02024)
  Biofilm formation - Pseudomonas aeruginosa (map02025)

Classification
  Secondary metabolites in pathway maps [br08011.html] > Biosynthetic pathways and modules of secondary metabolites

Cross-references
  PubChem: 14010
  PDB-CCD: JWW[PDBj]
  NIKKAJI: J147.303D
